Ethyl acetate (cpd00633) in ModelSEED biochemistry

formula C4H8O2, charge 0, mass 88.0; SMILES CCOC(C)=O; InChIKey XEKOWRVHYACXOJ-UHFFFAOYSA-N

Synonyms: 1-acetoxyethane; AcOEt; Acetic ester; CH3-CO-O-CH3; Essigester; Essigsaeureethylester; EtOAc; Ethylacetat

KEGG C00849; MetaCyc ETHYLACETATE; ChEBI 27750

Formed in:
- Acetyl-CoA + Ethanol <=> CoA + Ethyl acetate (rxn22823, EC 2.3.1.268, 2.3.1.84)
- NADH + O2 + H+ + MEK => H2O + NAD + Ethyl acetate (rxn42740, EC 1.14.13.M32)
Consumed in:
- H2O + Ethyl acetate => Acetate + H+ + Ethanol (rxn40993, EC 3.1.1.M4)